Predicted human protein complexes, hu.MAP 2.0, confidence level 4 of 5 (1 is the highest)

Complex 05042: CSNK2A1, CSNK2A2, CSNK2B, NKAPD1, PCGF5, NKAP, VSX1
Complex 05047: FAAP100, FANCL, UBE2T, FANCB
Complex 05048: SLC1A1, UNC5CL, NUMBL
Complex 05049: SNRNP25, FARP1, SNRPN, DPP8, TGS1
Complex 05051: TBC1D7, KIF27, TSC1, TSC2
Complex 05052: NECAP1, NECAP2, CRIP2, PHPT1
Complex 05055: TRIP11, EXOC3, BFSP2
Complex 05057: TAF7L, TAF9B, TAF13, TAF11, TAF10, TAF4B, TAF1, TAF5, TAF9, TAF4, TAF8, TAF6, TAF3, TAF7, TAF2, AK6
Complex 05062: DAAM2, DAAM1, RHOD, RHOC
Complex 05064: METAP2, EIF2S2, CDC123, EIF2S3, EIF2S1, PRMT7
Complex 05068: GPR119, GFAP
Complex 05073: CCDC74B, PSMD4
Complex 05074: LDLRAD4, ZFYVE9, LEMD3, SMAD2, SMAD3, SMAD9
Complex 05075: MAN2C1, CDC20B, SNCA
Complex 05078: ZNF101, HRC
Complex 05081: GUCY1A1, GUCY1B1
Complex 05084: PLS1, LCP1
Complex 05090: RPRD1B, POLR2C, POLR2E, POLR2A, POLR2K, POLR2B, RECQL5, POLR2J, POLR2G, POLR2I, POLR2H, POLR2L, RPRD1A, POLR2F, POLR2D, RPAP2, MYZAP, RPRD2, CTDP1, GPN3, PHF3, GPN1, COA1, OR4K3
Complex 05098: GPRC5A, BASP1, FLOT1, FLOT2, DSG2
Complex 05104: ZNF672, REPIN1, POTEB2, TRIM23, NME8, GIP
Complex 05106: CLOCK, BMAL2, BMAL1, NPAS2, OLFM1, CIPC
Complex 05107: MEF2B, MEF2C, MEF2A, MEF2D
Complex 05108: SERTAD4, ZC3H13, ZNF235, CBLL2, CBLL1, VIRMA, WTAP
Complex 05109: DHDDS, NUS1
Complex 05112: GCDH, UMPS, MVD
Complex 05113: FAM219A, RAD50, NBN
Complex 05115: MAPKAPK3, MAPK11, PRKY
Complex 05117: SNX21, VWA2, TUBB7P
Complex 05119: MSL2, MSL3, MSL1, KAT8, MSL3P1
Complex 05126: USP38, ADAR
Complex 05131: TMED8, P2RX1
Complex 05135: ZNF550, YTHDC2, ZNF223, ZNF714, MEIOC
Complex 05137: EIF4ENIF1, EIF4EBP2, GIGYF2, EIF4E2, GIGYF1
Complex 05142: PSMG3, PSMF1, PSMG2, PSMG4, ADA2, GSS
Complex 05143: SPICE1, CEP120, HLX
Complex 05144: HPCAL1, CYP1A1, EMG1
Complex 05150: ARHGAP35, SERPINB2, PLAT
Complex 05153: MYL4, MYL3
Complex 05156: SNRNP40, TFIP11, PAXBP1, TSSC4, RSRC1, MTA2, GGCT, MDC1
Complex 05157: C22orf39, ATG7